A drug

Properties
  Formula: C23H25N5O5
  Exact mass: 451.1856
  Mol weight: 451.4751

Efficacy
  Antihypertensive, alpha1-Adrenergic receptor antagonist

Targets
  ADRA1

Pathways of the targets
  Neuroactive ligand-receptor interaction (hsa04080)
  Adrenergic signaling in cardiomyocytes (hsa04261)
  Vascular smooth muscle contraction (hsa04270)

Class
  Cardiovascular agent
  DG01466  Adrenergic receptor antagonist
  DG01465  alpha-Adrenergic receptor antagonist
  DG01457  alpha1-Adrenergic receptor antagonist
  DG01739  Peripherally-acting antiadrenergic
  DG03231  Antihypertensive

This drug is Doxazosin (INN).
KEGG drug D07874
Also called: Cardura XL (TN)

Classification
  Anatomical Therapeutic Chemical (ATC) classification > C CARDIOVASCULAR SYSTEM > C02 ANTIHYPERTENSIVES > C02C ANTIADRENERGIC AGENTS, PERIPHERALLY ACTING > C02CA Alpha-adrenoreceptor antagonists > C02CA04 Doxazosin
  Drug groups > Cardiovascular agent > DG01466  Adrenergic receptor antagonist > DG01465  alpha-Adrenergic receptor antagonist > DG01457  alpha1-Adrenergic receptor antagonist > DG00256  Doxazosin
  Drug groups > Cardiovascular agent > DG01739  Peripherally-acting antiadrenergic > DG00256  Doxazosin
  Drug groups > Cardiovascular agent > DG03231  Antihypertensive > DG00256  Doxazosin
  Target-based classification of drugs > G Protein-coupled receptors > Rhodopsin family > Adrenaline > ADRA1

Comment
  Prazosin derivative
  Same as: C06970
  ATC code: C02CA04
  Chemical structure group: DG00256
  Product (DG00256): D00608<JP/US>

Cross-references
  CAS: 74191-85-8
  PubChem: 96024570
  ChEBI: 4708
  LigandBox: D07874
  NIKKAJI: J21.371C
